Organism: Homo sapiens

Steps (the source gives no order):

Reaction 1: RANBP2 SUMOylates PML with SUMO1
RANBP2 of the nuclear pore complex SUMOylates PML with SUMO1 at lysine-65, lysine-160, and lysine-490 (Sternsdorf et al. 1997, Kamitani et al. 1998, Duprez et al. 1999). SUMOylated PML is observed during interphase but not during mitosis (Everett et al. 1999). RANBP2 contains both a binding site for SUMO1 and a binding site for UBE2I (Tatham et al. 2005). The binding site for SUMO1 may play a role in SUMOylation of PML with SUMO1. Knockdown of RANBP2 reduces the number of PML bodies (Saitoh et al. 2006).
Reaction: PML + 3 SUMO1:C93-UBE2I => 3 UBE2I + monoSUMO1-K65,160,490-PML
Compartment: nucleoplasm
Catalysed by: Nuclear Pore Complex (NPC) [nuclear envelope], SUMO transferase activity (active unit: RANBP2)
Where:
  SUMO1:C93-UBE2I = complex of SUMO1-C93-UBE2I, UBE2I-G97-SUMO1
  SUMO1-C93-UBE2I: with S-(glycyl)-L-cysteine (Cys-Gly) at 93
  UBE2I-G97-SUMO1: with S-(glycyl)-L-cysteine (Cys-Gly) at 97
  monoSUMO1-K65,160,490-PML: with sumoylated lysine at 65, sumoylated lysine at 160, sumoylated lysine at 490
  Nuclear Pore Complex (NPC) = complex of 16 NUP210, 32 Nup107-160 complex, 32 Nup62 Complex, 32 Nup93 complex, 16 Tpr, 16 POM121, 32 Nup50, 8 Nup153, 8 AAAS(1-546), 8 Nup214, 48 RAE1, 8 NUP98, 16 Nup188, 8 RANBP2, 16 NUPL2 (NUP42), 32 NDC1, 32 Nup88, 16 SEH1L-2
  Nup107-160 complex = complex of Nup107, SEC13, NUP98-5, Nup37, Nup133, SEH1L-1, Nup85, Nup160, Nup43
  Nup62 Complex = complex of Nup62, Nup54, NUP58
  NUP58 = any of NUP58-1, NUP58-2
  Nup93 complex = complex of Nup93, NUP35, Nup205, Nup155
  POM121 = any of POM121, POM121C
  NUP98 = any of NUP98-4, NUP98-3
Evidence (PubMed): 9452416, 9412458, 16688858, 9756909, 21098080, 9885291, 10574707, 15608651
Follows, from another pathway: Transfer of SUMO1 from E1 to UBE2I (UBC9)

Reaction 2: PIAS4 SUMOylates PARP1 with SUMO2,3
PIAS4 SUMOylates PARP1 at lysine-203 and lysine-486 with SUMO2,3 in response to heat shock (Martin et al. 2009, Lamoliatte et al. 2013, Hendriks et al. 2014, Tammsalu et al. 2014). PARP1 reciprocally poly(ADP-ribose)ylates PIAS4 (Martin et al. 2009). SUMOylation of PARP1 is required for full activation of the HSP70.1 promoter (Martin et al. 2009).
Reaction: 4 UBE2I:SUMO2,UBE2I:SUMO3 + PARP1 => 4 UBE2I + polySUMO2,3-K203,K486-PARP1
Compartment: nucleoplasm
Catalysed by: PIAS4, SUMO transferase activity
Where:
  UBE2I:SUMO2,UBE2I:SUMO3 = any of SUMO2:UBE2I, SUMO3:UBE2I
  SUMO2:UBE2I = complex of UBE2I-G93-SUMO2, SUMO2-C93-UBE2I
  UBE2I-G93-SUMO2: with S-(glycyl)-L-cysteine (Cys-Gly) at 93
  SUMO2-C93-UBE2I: with S-(glycyl)-L-cysteine (Cys-Gly) at 93
  SUMO3:UBE2I = complex of SUMO3-C93-UBE2I, UBE2I-G92-SUMO3
  SUMO3-C93-UBE2I: with S-(glycyl)-L-cysteine (Cys-Gly) at 93
  UBE2I-G92-SUMO3: with S-(glycyl)-L-cysteine (Cys-Gly) at 92
  polySUMO2,3-K203,K486-PARP1: with sumoylated lysine at 203, sumoylated lysine at 486
Evidence (PubMed): 25218447, 24782567, 19779455, 23750026
Follows, from another pathway: Transfer of SUMO2 from E1 to UBE2I (UBC9); Transfer of SUMO3 from E1 to UBE2I (UBC9)

Reaction 3: PIAS4 SUMOylates PARP1 with SUMO1
PIAS4 SUMOylates PARP1 at lysine-203 and lysine-486 with SUMO1 (Martin et al. 2009, Matafora et al. 2009, Messner et al. 2009, Zilio et al. 2013, Impens et al. 2014). SUMOylation abrogates acetylation of PARP1 by p300 (Messner et al. 2009). PARP1 reciprocally poly(ADP-ribose)ylates PIAS4 (Martin et al. 2009). PARP1 is SUMOylated in response to heat shock and SUMOylation is required for full activation of the HSP70.1 promoter (Martin et al 2009).
Reaction: 2 SUMO1:C93-UBE2I + PARP1 => 2 UBE2I + monoSUMO1-K203,K486-PARP1
Compartment: nucleoplasm
Catalysed by: PIAS4, SUMO transferase activity
Where:
  monoSUMO1-K203,K486-PARP1: with sumoylated lysine at 203, sumoylated lysine at 486
Evidence (PubMed): 19622798, 23871147, 25114211, 19779455, 19596686
Follows, from another pathway: Transfer of SUMO1 from E1 to UBE2I (UBC9)

Reaction 4: CBX4 (Pc2) SUMOylates CETN2 with SUMO2,3
CBX4 (Pc2) in the PRC1 complex SUMOylates CETN2 at an unknown residue with SUMO2,3 (Klein and Nigg 2009). SUMOylation of CETN2 enhances its nuclear localization. Interaction with XPC is also required for nuclear localization of CETN2.
Reaction: 2 UBE2I:SUMO2,UBE2I:SUMO3 + CETN2 => 2 UBE2I + polySUMO2,3-CETN2
Compartment: nucleoplasm
Catalysed by: PRC1 complex, SUMO transferase activity (active unit: CBX4)
Where:
  polySUMO2,3-CETN2: with sumoylated lysine
  PRC1 complex = complex of RING1,RNF2, PHC1,PHC2,PHC3, BMI1,PCGF2, SCMH1-2, CBX2,CBX4,CBX8
  RING1,RNF2 = any of RING1, RNF2
  PHC1,PHC2,PHC3 = any of PHC1, PHC2, PHC3
  BMI1,PCGF2 = any of BMI1, PCGF2
  CBX2,CBX4,CBX8 = any of CBX2, CBX4, CBX8
Evidence (PubMed): 19706679
Follows, from another pathway: Transfer of SUMO2 from E1 to UBE2I (UBC9); Transfer of SUMO3 from E1 to UBE2I (UBC9)

Reaction 5: PIAS4 SUMOylates RNF168 with SUMO1
PIAS4 SUMOylates RNF168 at an unknown lysine residue (Danielsen et al. 2012). Both RNF168 and HERC2 are SUMOylated at double-strand breaks in DNA. SUMOylation of RNF168 is required for its retention at double-strand breaks.
Reaction: RNF168 + SUMO1:C93-UBE2I => UBE2I + monoSUMO1-RNF168
Compartment: nucleoplasm
Catalysed by: PIAS4, SUMO transferase activity
Where:
  monoSUMO1-RNF168: with sumoylated lysine
Evidence (PubMed): 22508508
Follows, from another pathway: Transfer of SUMO1 from E1 to UBE2I (UBC9)

Reaction 6: SUMOylation of TDG with SUMO1
TDG is SUMOylated at lysine-330 with SUMO1 by UBE2I (Hardeland et al. 2002, Baba et al. 2005, Steinacher et al. 2005, Knipscheer et al. 2008, Smet-Nocca et al. 2011). Conjugation of SUMO1 to TDG induces dissociation of TDG from its product, an abasic site, and increases turnover of TDG with G:U substrate but abolishes activity with G:T substrate (Hardeland et al. 2002).
Reaction: TDG + SUMO1:C93-UBE2I => UBE2I + monoSUMO1-K330-TDG
Compartment: nucleoplasm
Catalysed by: SUMO1:C93-UBE2I, SUMO transferase activity (active unit: UBE2I)
Where:
  monoSUMO1-K330-TDG: with sumoylated lysine at 330
Evidence (PubMed): 18691969, 15959518, 21284855, 11889051, 15823533
Follows, from another pathway: Transfer of SUMO1 from E1 to UBE2I (UBC9)

Reaction 7: SUMOylation of MDC1 with SUMO1
MDC1 is SUMOylated at lysine-1840 with SUMO1. SUMOyation of MDC1 is required for its degradation, which is thought to be directed by ubiquitinylation by RNF4 (Luo et al. 2012).
Reaction: SUMO1:C93-UBE2I + MDC1 => UBE2I + monoSUMO1-K1840-MDC1
Compartment: nucleoplasm
Catalysed by: SUMO1:C93-UBE2I, SUMO transferase activity (active unit: UBE2I)
Where:
  monoSUMO1-K1840-MDC1: with sumoylated lysine at 1840
Evidence (PubMed): 22635276
Follows, from another pathway: Transfer of SUMO1 from E1 to UBE2I (UBC9)

Reaction 8: SUMOylation of RPA1 (RPA70) with SUMO2,3
RPA1 (RPA70) is SUMOylated at lysine-449 and lysine-577 with SUMO2,3 (Dou et al. 2010, Tammsalu et al. 2014). SUMOylation of RPA1 recruits RAD51 to sites of DNA damage to initiate repair through homologous recombination.
Reaction: 4 UBE2I:SUMO2,UBE2I:SUMO3 + RPA1 => 4 UBE2I + polySUMO2,3-K449,K577-RPA1
Compartment: nucleoplasm
Catalysed by: UBE2I:SUMO2,UBE2I:SUMO3, SUMO transferase activity (active unit: UBE2I)
Where:
  polySUMO2,3-K449,K577-RPA1: with sumoylated lysine at 449, sumoylated lysine at 577
Evidence (PubMed): 24782567, 20705237
Follows, from another pathway: Transfer of SUMO2 from E1 to UBE2I (UBC9); Transfer of SUMO3 from E1 to UBE2I (UBC9)

Reaction 9: SUMOylation of TDG with SUMO2,3
TDG is SUMOylated at lysine-330 with SUMO2,3 by UBE2I and perhaps another E3 ligase (Hardeland et al. 2002, Baba et al. 2006, Hendriks et al. 2014, Tammsalu et al. 2014). SUMOylation increases turnover of TDG with G:U substrate and abolishes activity with G:T substrate (Hardeland et al. 2002).
Reaction: 2 UBE2I:SUMO2,UBE2I:SUMO3 + TDG => 2 UBE2I + polySUMO2,3-K330-TDG
Compartment: nucleoplasm
Catalysed by: UBE2I:SUMO2,UBE2I:SUMO3, SUMO transferase activity (active unit: UBE2I)
Where:
  polySUMO2,3-K330-TDG: with sumoylated lysine at 330
Evidence (PubMed): 25218447, 16626738, 11889051, 24782567
Follows, from another pathway: Transfer of SUMO2 from E1 to UBE2I (UBC9); Transfer of SUMO3 from E1 to UBE2I (UBC9)

Reaction 10: Conjugation of SUMO1 to SP100
RANBP2 SUMOylates SP100 with SUMO1 at lysine-297 (Pichler et al. 2002, Tatham et al. 2005). RANBP2 has a binding site for SUMO1 and a binding site for UBE2I (UBC9) which may recruit the SUMO1:UBE2I (SUMO1:UBC9) complex (Tatham et al. 2005). RANBP2 is located on the cytoplasmic filaments of the nuclear pore so that SUMOylation may occur during nuclear import of SP100 (Pichler et al. 2002)
Reaction: SP100 + SUMO1:C93-UBE2I => UBE2I + monoSUMO1-K297-SP100
Compartment: nucleoplasm
Catalysed by: Nuclear Pore Complex (NPC) [nuclear envelope], SUMO transferase activity (active unit: RANBP2)
Where:
  monoSUMO1-K297-SP100: with sumoylated lysine at 297
Evidence (PubMed): 18691969, 11792325, 15608651
Follows, from another pathway: Transfer of SUMO1 from E1 to UBE2I (UBC9)

Reaction 11: Conjugation of SUMO1 to BRCA1
PIAS1,4 SUMOylate BRCA1 with SUMO1 at lysine-109 (Morris et al. 2009, Xu et al. 2009). SUMOylation occurs in response to genotoxic stress and double-strand breaks to which PIAS1 and PIAS4 are recruited (Galanty et al. 2009). SUMOylation enhances the ability of BRCA1 to bind and modulate ESR1 (ERalpha) transcriptional activity (Xu et al. 2009). More SUMO2:BRCA1 than SUMO1:BRCA1 is observed in vivo (Morris et al. 2009, Galanty et al. 2009).
Reaction: BRCA1 + SUMO1:C93-UBE2I => UBE2I + monoSUMO1-K109-BRCA1
Compartment: nucleoplasm
Catalysed by: PIAS1,4, SUMO transferase activity
Where:
  monoSUMO1-K109-BRCA1: with sumoylated lysine at 109
  PIAS1,4 = any of PIAS1, PIAS4
Evidence (PubMed): 20016594, 20016603, 19287951
Follows, from another pathway: Transfer of SUMO1 from E1 to UBE2I (UBC9)

Reaction 12: Conjugation of SUMO1 to PML
UBE2I (UBC9) alone and in association with HDAC7 can SUMOylate PML with SUMO1 at lysine-65, lysine-160, and lysine-490 (Sternsdorf et al. 1997, Kamitani et al. 1998, Duprez et al. 1999, Knipscheer et al. 2008). SUMOylated PML is observed during interphase but not during mitosis (Everett et al. 1999). Knockdown of HDAC7 reduces the number of PML bodies (Gao et al. 2008).
Reaction: PML + 3 SUMO1:C93-UBE2I => 3 UBE2I + monoSUMO1-K65,160,490-PML
Compartment: nucleoplasm
Catalysed by: UBE2I,HDAC7, SUMO transferase activity
Where:
  UBE2I,HDAC7 = any of UBE2I, HDAC7
Evidence (PubMed): 9452416, 18625722, 18691969, 9412458, 9756909, 21098080, 9885291, 10574707
Follows, from another pathway: Transfer of SUMO1 from E1 to UBE2I (UBC9)

Reaction 13: Conjugation of SUMO3 to PML
PML is observed to be SUMOylated with SUMO3 at lysine-65, lysine-160, and lysine-490 (Kamitani et al. 1998). SUMO3 is almost identical with SUMO2 therefore the same E3 ligase (RANBP2) that SUMOylate PML with SUMO2 may also be active with SUMO3, but this has not been proven. PML colocalizes with SUMO3 in nuclear bodies and disruption of SUMO3 expression reduces the number of nuclear bodies (Fu et al. 2005).
Reaction: PML + 6 SUMO3:UBE2I => 6 UBE2I + polySUMO3-K65,K160,K490-PML
Compartment: nucleoplasm
Catalysed by: SUMO3:UBE2I, SUMO transferase activity
Where:
  polySUMO3-K65,K160,K490-PML: with sumoylated lysine at 65, sumoylated lysine at 160, sumoylated lysine at 490
Evidence (PubMed): 9452416, 15940266, 16608850
Follows, from another pathway: Transfer of SUMO3 from E1 to UBE2I (UBC9)

Reaction 14: SUMOylation of RAD52 with SUMO1
RAD52 is SUMOylated at lysine-411, lysine-412, and lysine-414 with SUMO1. SUMOylation is important for localization of RAD52 to the nucleus.
Reaction: 3 SUMO1:C93-UBE2I + RAD52 => 3 UBE2I + monoSUMO1-K411,K412,K414-RAD52
Compartment: nucleoplasm
Catalysed by: SUMO1:C93-UBE2I, SUMO transferase activity (active unit: UBE2I)
Where:
  monoSUMO1-K411,K412,K414-RAD52: with sumoylated lysine at 411, sumoylated lysine at 412, sumoylated lysine at 414
Evidence (PubMed): 20190268
Follows, from another pathway: Transfer of SUMO1 from E1 to UBE2I (UBC9)

Reaction 15: SUMOylation of XPC with SUMO1
XPC is SUMOylated at lysine-655 with SUMO1 (Wang et al. 2005, 2007). SUMOylation occurs after UV irradiation and may target XPC for destruction (Wang et al. 2007).
Reaction: XPC + SUMO1:C93-UBE2I => UBE2I + monoSUMO1-K655-XPC
Compartment: nucleoplasm
Catalysed by: SUMO1:C93-UBE2I, SUMO transferase activity (active unit: UBE2I)
Where:
  monoSUMO1-K655-XPC: with sumoylated lysine at 655
Evidence (PubMed): 17693435, 16030353
Follows, from another pathway: Transfer of SUMO1 from E1 to UBE2I (UBC9)

Reaction 16: Conjugation of SUMO2 to SP100
RANBP2 of the nuclear pore complex SUMOylates SP100 with SUMO2 at lysine-297 (Tatham et al. 2005, Hendriks et al. 2014). RANBP2 binds UBE2I (UBC9) to facilitate the transfer of SUMO2 from SUMO2:UBE2I to SP100 (Tatham et al. 2005).
Reaction: 2 SUMO2:UBE2I + SP100 => 2 UBE2I + polySUMO2-K297-SP100
Compartment: nucleoplasm
Catalysed by: Nuclear Pore Complex (NPC) [nuclear envelope], SUMO transferase activity (active unit: RANBP2)
Where:
  polySUMO2-K297-SP100: with sumoylated lysine at 297
Evidence (PubMed): 25218447, 15608651
Follows, from another pathway: Transfer of SUMO2 from E1 to UBE2I (UBC9)

Reaction 17: SUMOylation of MDC1 with SUMO2,3
MDC1 is SUMOylated at lysine-1840 with SUMO2,3 (Luo et al. 2012, Hendriks et al. 2014, Tammsalu et al. 2014). SUMOylation is required for degradation of MDC1. SUMOylation of MDC1 is required for recruitment of RNF4 (Yin et al. 2012), which is believed to ubiquitinylate MDC1, resulting in degradation of MDC1.
Reaction: 2 UBE2I:SUMO2,UBE2I:SUMO3 + MDC1 => 2 UBE2I + polySUMO2,3-K1840-MDC1
Compartment: nucleoplasm
Catalysed by: UBE2I:SUMO2,UBE2I:SUMO3, SUMO transferase activity (active unit: UBE2I)
Where:
  polySUMO2,3-K1840-MDC1: with sumoylated lysine at 1840
Evidence (PubMed): 25218447, 22635276, 22661230, 24782567
Follows, from another pathway: Transfer of SUMO2 from E1 to UBE2I (UBC9); Transfer of SUMO3 from E1 to UBE2I (UBC9)

Reaction 18: SMC5-SMC6 Complex SUMOylates Cohesin with SUMO1
The NSMCE2 (NSE2, MMS21) subunit of the SMC5/6 complex SUMOylates the RAD21 and STAG2 subunits of cohesin with SUMO1 (Potts et al. 2006 supplementary data, reviewed in Stephan et al 2011). RAD21 (SCC1) is SUMOylated at several lysines (Wu et al. 2012). SUMOylation of RAD21 occurs during DNA damage repair and is necessary for sister chromatid recombination (Wu et al. 2012).
Reaction: Cohesin Complex + 2 SUMO1:C93-UBE2I => 2 UBE2I + SUMOylated Cohesin
Compartment: nucleoplasm
Catalysed by: SMC5-SMC6 Complex, SUMO transferase activity (active unit: NSMCE2)
Where:
  Cohesin Complex = complex of SMC1A, SMC3, STAG1, STAG2, RAD21
  SUMOylated Cohesin = complex of SMC1A, SMC3, STAG1, monoSUMO1-K-STAG2, monoSUMO1-K-RAD21
  monoSUMO1-K-STAG2: with sumoylated lysine
  monoSUMO1-K-RAD21: with sumoylated lysine
  SMC5-SMC6 Complex = complex of NSMCE1, SMC5, NSMCE2, SMC6, NSMCE3, EID3,NSMCE4A
  EID3,NSMCE4A = any of EID3, NSMCE4A
Evidence (PubMed): 16810316, 21550342, 22751501
Follows, from another pathway: Transfer of SUMO1 from E1 to UBE2I (UBC9)

Reaction 19: Conjugation of SUMO2 to PML
RANBP2 of the nuclear pore complex SUMOylates PML with SUMO2 at lysine-65, lysine-160, and lysine-490 (Kamitani et al. 1998, Tatham et al. 2005). RANBP2 contains both a binding site for SUMO1 and a binding site for UBE2I (Tatham et al. 2005). The binding site for UBE2I participates in SUMOylation of PML with SUMO2. SUMO2 colocalizes significantly with PML bodies (Vertegaal et al. 2004).
Reaction: 6 SUMO2:UBE2I + PML => 6 UBE2I + polySUMO2-K65,K160,K490-PML
Compartment: nucleoplasm
Catalysed by: Nuclear Pore Complex (NPC) [nuclear envelope], SUMO transferase activity (active unit: RANBP2)
Where:
  polySUMO2-K65,K160,K490-PML: with sumoylated lysine at 65, sumoylated lysine at 160, sumoylated lysine at 490
Evidence (PubMed): 9452416, 24782567, 15175327, 15608651
Follows, from another pathway: Transfer of SUMO2 from E1 to UBE2I (UBC9)

Reaction 20: SUMOylation of BLM with SUMO2,3
BLM is SUMOylated at lysine-317, lysine-331, lysine-344, and lysine-347 with SUMO2,3 (Eladad et al. 2005, Zhu et al. 2008, Ouyang et al. 2009, Ouyang et al. 2013, Hendriks et al. 2014). SUMOylation causes BLM to localize to PML bodies (Eladad et al. 2005). SUMOylated BLM recruits RAD51, which directly binds SUMO, and facilitates the substitution of RAD51 for RPA at stalled replication forks (Ouyang et al. 2009, 2013).
Reaction: BLM + 8 UBE2I:SUMO2,UBE2I:SUMO3 => 8 UBE2I + 4SUMO2,3-BLM
Compartment: nucleoplasm
Catalysed by: UBE2I:SUMO2,UBE2I:SUMO3, SUMO transferase activity (active unit: UBE2I)
Where:
  4SUMO2,3-BLM: with sumoylated lysine at 317, sumoylated lysine at 331, sumoylated lysine at 344, sumoylated lysine at 347
Evidence (PubMed): 15829507, 19956565, 24027577, 25218447, 18708356
Follows, from another pathway: Transfer of SUMO2 from E1 to UBE2I (UBC9); Transfer of SUMO3 from E1 to UBE2I (UBC9)

Reaction 21: CDKN2A (p14-ARF) SUMOylates WRN with SUMO1
CDKN2A (p14-ARF) SUMOylates WRN at lysine-356, lysine-496, and lysine-898 with SUMO1 (Woods et al. 2004). SUMOylation of WRN causes it to be released from the nucleolus.
Reaction: WRN + 3 SUMO1:C93-UBE2I => 3 UBE2I + monoSUMO1-K356,K496,K898-WRN
Compartment: nucleoplasm
Catalysed by: p14ARF (CDKN2A), SUMO transferase activity
Where:
  monoSUMO1-K356,K496,K898-WRN: with sumoylated lysine at 356, sumoylated lysine at 496, sumoylated lysine at 898
Evidence (PubMed): 15355988
Follows, from another pathway: Transfer of SUMO1 from E1 to UBE2I (UBC9)

Reaction 22: PIAS1,2-1 SUMOylates XRCC4 with SUMO1
PIAS1,2-1 SUMOylate XRCC4 at lysine-210 with SUMO1 (Yurchenko et al. 2006). SUMOylation causes localization of XRCC4 to the nucleus. (An unSUMOylatable mutant of XRCC4 is localized to the cytosol.)
Reaction: XRCC4 + SUMO1:C93-UBE2I => UBE2I + monoSUMO1-K210-XRCC4
Compartment: nucleoplasm
Catalysed by: PIAS1,2-1, SUMO transferase activity
Where:
  monoSUMO1-K210-XRCC4: with sumoylated lysine at 210
  PIAS1,2-1 = any of PIAS1, PIAS2-1
Evidence (PubMed): 16478998
Follows, from another pathway: Transfer of SUMO1 from E1 to UBE2I (UBC9)

Reaction 23: Conjugation of SUMO2,3 to BRCA1
PIAS1,4 SUMOylate BRCA1 with SUMO2,3 (Galanty et al. 2009, Morris et al. 2009, Vialter et al. 2011, Hendriks et al. 2014). More SUMO2,3-BRCA1 than SUMO1-BRCA1 is observed in vivo (Morris et al. 2009, Galanty et al. 2009). SUMOylation with SUMO2,3 increases in response to oxidative stress (Vialter et al. 2011). SUMOylation of BRCA1 increases its ubiquitin ligase activity (Morris et al. 2009).
Reaction: 2 UBE2I:SUMO2,UBE2I:SUMO3 + BRCA1 => 2 UBE2I + polySUMO2,3-BRCA1
Compartment: nucleoplasm
Catalysed by: PIAS1,4, SUMO transferase activity
Where:
  polySUMO2,3-BRCA1: with sumoylated lysine
Evidence (PubMed): 20016603, 20016594, 25218447, 21147198
Follows, from another pathway: Transfer of SUMO2 from E1 to UBE2I (UBC9); Transfer of SUMO3 from E1 to UBE2I (UBC9)

Reaction 24: PIAS4 SUMOylates HERC2 with SUMO1
PIAS4 SUMOylates HERC2 at an unknown lysine residue with SUMO1 (Danielsen et al. 2012). HERC2 binds SUMO1 and is then SUMOylated. SUMOylation of HERC2 promotes binding to RNF8 at double-strand breaks in DNA.
Reaction: HERC2 + SUMO1:C93-UBE2I => monoSUMO1-HERC2 + UBE2I
Compartment: nucleoplasm
Catalysed by: PIAS4, SUMO transferase activity
Where:
  monoSUMO1-HERC2: with sumoylated lysine
Evidence (PubMed): 22508508
Follows, from another pathway: Transfer of SUMO1 from E1 to UBE2I (UBC9)

Participating genes (77): AAAS, BLM, BMI1, BRCA1, CBX2, CBX4, CBX8, CDKN2A, CETN2, EID3, HDAC7, HERC2, MDC1, NDC1, NSMCE1, NSMCE2, NSMCE3, NSMCE4A, NUP107, NUP133, NUP153, NUP155, NUP160, NUP188, NUP205, NUP210, NUP214, NUP35, NUP37, NUP42, NUP43, NUP50, NUP54, NUP58, NUP62, NUP85, NUP88, NUP93, NUP98, PARP1, PCGF2, PHC1, PHC2, PHC3, PIAS1, PIAS2, PIAS4, PML, POM121, POM121C, RAD21, RAD52, RAE1, RANBP2, RING1, RNF168, RNF2, RPA1, SCMH1, SEC13, SEH1L, SMC1A, SMC3, SMC5, SMC6, SP100, STAG1, STAG2, SUMO1, SUMO2, SUMO3, TDG, TPR, UBE2I, WRN, XPC, XRCC4

These steps make up the pathway: SUMOylation of DNA damage response and repair proteins
Reactome R-HSA-3108214

Part of: SUMO E3 ligases SUMOylate target proteins

Several factors that participate in DNA damage response and repair are SUMOylated (reviewed in Dou et al. 2011, Bekker-Jensen and Mailand 2011, Ulrich 2012, Psakhye and Jentsch 2012, Bologna and Ferrari 2013, Flotho and Melchior 2013, Jackson and Durocher 2013). SUMOylation can alter enzymatic activity and protein stability or it can serve to recruit additional factors. For example, SUMOylation of Thymine DNA glycosylase (TDG) causes TDG to lose affinity for its product, an abasic site opposite a G residue, and thus increases turnover of the enzyme. During repair of double-strand breaks SUMO1, SUMO2, SUMO3, and the SUMO E3 ligases PIAS1 and PIAS4 accumulate at double-strand breaks where BRCA1, HERC1, RNF168, MDC1, and TP53BP1 are SUMOylated. SUMOylation of BRCA1 may increase its ubiquitin ligase activity while SUMOylation of MDC1 and HERC2 appears to play a role in recruitment of proteins such as RNF4 and RNF8 to double strand breaks. Similarly SUMOylation of RPA1 (RPA70) recruits RAD51 in the homologous recombination pathway.
Evidence (PubMed): 21896653, 23416108, 21486569, 22018829, 21664912, 23746258, 23122649, 24926426, 22357966, 23781231